Relations of Homo sapiens LINC00319 in Comparative Toxicogenomics Database, through Pathway Commons

LINC00319 is affected by Lactic Acid [PMID 30851411]; Resveratrol [PMID 23557933]; cisplatin [PMID 27392435]; dicrotophos [PMID 28302478]; dioxygen [PMID 24236059]; tris(2-butoxyethyl) phosphate [PMID 29024780]; valproic acid [PMID 29154799].